MNXR184912: reaction in the MetaNetX namespace

Reaction: Aequorins = Apoaequorins-with-CTZ + O2
Not balanced or not checked.
Compounds:
- Aequorins (MNXM1100983; seedM:cpd36156), C20H14N3O3*4, charge 0, SMILES [*]~N1=C(C[*])C2=NC(CC3=CC=C([*])C=C3)(OO)C(=O)N2C=C1C1=CC=C([*])C=C1
- Apoaequorins-with-CTZ (MNXM1101122; seedM:cpd36960), C20H36N3O*4, charge 0, SMILES [*]~N1C(C2=CC=C([*])C=C2)~C~N2C(~N~C(CC3=CC=C([*])C=C3)~C~2=O)~C~1C[*]
- O2 (MNXM735438; chebi:15379), O2, charge 0, SMILES O=O

The same reaction in each source database:
- ModelSEED rxn43011: O2 + Apoaequorins-with-CTZ = Aequorins
